Caption: The ROS–NO–Mitochondrial Dysfunction Pathway in the Development of CHF
Paper: The Influence of Basic Therapy and New Drugs on NO-Dependent Mechanisms of Cardiac Destruction in Chronic Heart Failure. Igor Belenichev, et al. Biomedicines. 2026 May;14(5). PMC13203822, F3
Pathway figure: Influence of Basic Therapy and New Drugs on NO-Dependent Mechanisms of Cardiac Destruction in Chronic Heart Failure
